# Rv1186c regulon

Organism: Mycobacterium tuberculosis H37Rv
Source: Abasy Atlas

Activated targets (1):
- Rv1186c, hypothetical protein: weak evidence

Repressed targets (1):
- rocA, pyrroline-5-carboxylate dehydrogenase RocA: weak evidence

Targets with no stated sign (1):
- Rv3269, hypothetical protein: weak evidence

Regulator gene: hypothetical protein
